Regulon: Rex regulon
Organism: Streptomyces griseus subsp. griseus NBRC 13350
Source: RegPrecise 3
Regulator type: Transcription factor
Regulation mode: repressor
Size: 42 genes in 9 operons
Method: comparative genomics reconstruction; positions are relative to the first gene's start codon
Biological process: Energy metabolism
Effector: NADH
Regulator family: Rex
Regulator locus tag: SGR_4154
Regulog: Rex - Actinomycetales

Regulated operons:
- whiB. Site: TCGTGAAAGCGTTCACAT at -60 (score 5.9). Genes: whiB (SGR_2274): WhiB-family transcriptional regulator involved in differentiation and sporulation.
- SCO3101-mazG-SGR_4435-cyp16. Site: TTGTGCACTGATGCACAA at -38 (score 4.9). Genes: SCO3101 (SGR_4433): putative lipoprotein; mazG (SGR_4434): Nucleoside triphosphate pyrophosphohydrolase MazG; SGR_4435: tetratricopeptide TPR_4; cyp16 (SGR_4436): putative cytochrome P450 hydroxylase.
- ndh. Site: TTGTGAAGGGGCTCACGA at -52 (score 5.1). Genes: ndh (SGR_4443): NADH dehydrogenase (EC 1.6.99.3).
- SGR_1357. Site: TTGTGAAATCTTTCACCT at -108 (score 5). Genes: SGR_1357: hypothetical protein SCO6168.
- rex-hemA-hemC-hemD-hemB. Site: TTGTGCACGCGTTCACAA at -94 (score 5.8). Genes: rex (SGR_4154): Redox-sensitive transcriptional regulator Rex; hemA (SGR_4155): Glutamyl-tRNA reductase (EC 1.2.1.70); hemC (SGR_4156): Porphobilinogen deaminase (EC 2.5.1.61); hemD (SGR_4157): Uroporphyrinogen-III methyltransferase (EC 2.1.1.107) / Uroporphyrinogen-III synthase (EC 4.2.1.75); hemB (SGR_4158): Porphobilinogen synthase (EC 4.2.1.24).
- cydA-cydB-cydCD. Site: ATGTGAACGCGTTCACAA at -102 (score 5.9). Genes: cydA (SGR_3646): Cytochrome d ubiquinol oxidase subunit I (EC 1.10.3.-); cydB (SGR_3645): Cytochrome d ubiquinol oxidase subunit II (EC 1.10.3.-); cydCD (SGR_3644): ABC transporter permease CydC / ATP-binding protein CydD.
- nuoA-nuoB-nuoCD-nuoCD-nuoE-nuoF-nuoG-nuoH-nuoI-nuoJ-nuoK-nuoL-nuoM-nuoN. Site: TTGTGAACTGCCTCACAT at -97 (score 4.9). Genes: nuoA (SGR_2984): NADH ubiquinone oxidoreductase chain A (EC 1.6.5.3); nuoB (SGR_2983): NADH-ubiquinone oxidoreductase chain B (EC 1.6.5.3); nuoCD (SGR_2982): NADH-ubiquinone oxidoreductase chain C, chainD (EC 1.6.5.3); nuoCD (SGR_2981): NADH-ubiquinone oxidoreductase chain C, chainD (EC 1.6.5.3); nuoE (SGR_2980): NADH-ubiquinone oxidoreductase chain E (EC 1.6.5.3); nuoF (SGR_2979): NADH-ubiquinone oxidoreductase chain F (EC 1.6.5.3); nuoG (SGR_2978): NADH-ubiquinone oxidoreductase chain G (EC 1.6.5.3); nuoH (SGR_2977): NADH-ubiquinone oxidoreductase chain H (EC 1.6.5.3); nuoI (SGR_2976): NADH-quinone oxidoreductase, chain I; nuoJ (SGR_2975): NADH-ubiquinone oxidoreductase chain J (EC 1.6.5.3); nuoK (SGR_2974): NADH-ubiquinone oxidoreductase chain K (EC 1.6.5.3); nuoL (SGR_2973): NADH-ubiquinone oxidoreductase chain L (EC 1.6.5.3); nuoM (SGR_2972): NADH-ubiquinone oxidoreductase chain M (EC 1.6.5.3); nuoN (SGR_2971): NADH-ubiquinone oxidoreductase chain N (EC 1.6.5.3).
- resA-ccdA-resB-resC. Site: ATGCGAAACTTTTCACAT at -16 (score 4.9). Genes: resA (SGR_4196): Thiol:disulfide oxidoreductase related to ResA; ccdA (SGR_4197): Cytochrome c-type biogenesis protein CcdA (DsbD analog); resB (SGR_4198): Ccs1/ResB-related putative cytochrome C-type biogenesis protein; resC (SGR_4199): Cytochrome c-type biogenesis protein CcsA/ResC.
- atpI-atpB-atpE-atpF-atpH-atpA-atpG-atpD-atpC. Site: TTGTGATACCGTTCACGA at -147 (score 5.2). Genes: atpI (SGR_2170): ATP synthase protein I; atpB (SGR_2169): ATP synthase A chain (EC 3.6.3.14); atpE (SGR_2168): ATP synthase C chain (EC 3.6.3.14); atpF (SGR_2167): ATP synthase B chain (EC 3.6.3.14); atpH (SGR_2166): ATP synthase delta chain (EC 3.6.3.14); atpA (SGR_2165): ATP synthase alpha chain (EC 3.6.3.14); atpG (SGR_2164): ATP synthase gamma chain (EC 3.6.3.14); atpD (SGR_2163): ATP synthase beta chain (EC 3.6.3.14); atpC (SGR_2162): ATP synthase epsilon chain (EC 3.6.3.14).
